Relations of Homo sapiens alpha-Neu5Ac-(2->3)-beta-D-Gal-(1->3)-[alpha-Neu5Ac-(2->6)]-beta-D-GalNAc-(1->4)-[alpha-Neu5Ac-(2->8)-alpha-Neu5Ac-(2->3)]-beta-D-Gal-(1->4)-beta-D-Glc-(1<->1')-Cer in Recon X, through Pathway Commons
These relations were computed from reaction records, so a cited paper may support only one of the underlying steps.

alpha-Neu5Ac-(2->3)-beta-D-Gal-(1->3)-[alpha-Neu5Ac-(2->6)]-beta-D-GalNAc-(1->4)-[alpha-Neu5Ac-(2->8)-alpha-Neu5Ac-(2->3)]-beta-D-Gal-(1->4)-beta-D-Glc-(1<->1')-Cer is produced from CMP-N-acetyl-beta-neuraminate(2-); alpha-Neu5Ac-(2->3)-beta-D-Gal-(1->3)-[alpha-Neu5Ac-(2->6)]-beta-D-GalNAc-(1->4)-[alpha-Neu5Ac-(2->3)]-beta-D-Gal-(1->4)-beta-D-Glc-(1<->1')-Cer; alpha-Neu5Ac-(2->3)-beta-D-Gal-(1->3)-beta-D-GalNAc-(1->4)-[alpha-Neu5Ac-(2->8)-alpha-Neu5Ac-(2->3)]-beta-D-Gal-(1->4)-beta-D-Glc-(1<->1')-Cer.